PyrR regulon
Lactobacillus sakei subsp. sakei 23K, RegPrecise 3

Biological process: Pyrimidine metabolism
Effector: PyrR
Regulator family: RF00515
Regulog: PyrR - Lactobacillaceae
Regulator type: RNA regulatory element
Size: 13 genes in 4 operons
Method: comparative genomics reconstruction; positions are relative to the first gene's start codon

Regulated operons:
- codB-codB. Element: TAATTCCTTTTAAGT... at -122 (score 56.3). Genes: codB (LSA1211): Cytosine/purine/uracil/thiamine/allantoin permease family protein; codB (LSA1210): Cytosine/purine/uracil/thiamine/allantoin permease family protein.
- pyrG. Element: TATATTCTATGGGCG... at -153 (score 19.9). Genes: pyrG (LSA1629): CTP synthase (EC 6.3.4.2).
- pyrP-pyrB-pyrC-carA-carB-pyrK-pyrD-pyrF-pyrE. Element: GAACCGTTTAATTGT... at -169 (score 41). Genes: pyrP (LSA0951): Xanthine/uracil permease; pyrB (LSA0952): Aspartate carbamoyltransferase (EC 2.1.3.2); pyrC (LSA0953): Dihydroorotase (EC 3.5.2.3); carA (LSA0954): Carbamoyl-phosphate synthase small chain (EC 6.3.5.5); carB (LSA0955): Carbamoyl-phosphate synthase large chain (EC 6.3.5.5); pyrK (LSA0956): Dihydroorotate oxidase, electron transfer subunit; pyrD (LSA0957): Dihydroorotate dehydrogenase, catalytic subunit (EC 1.3.3.1); pyrF (LSA0958): Orotidine 5'-phosphate decarboxylase (EC 4.1.1.23); pyrE (LSA0959): Orotate phosphoribosyltransferase (EC 2.4.2.10).
- pyrR. Element: AAACCTTTAATTTCA... at -141 (score 63.7). Genes: pyrR (LSA0950): Uracil phosphoribosyltransferase (EC 2.4.2.9) / Pyrimidine operon regulatory protein PyrR.
